Pathway figure: Growth of Murine Splenic Tissue Is Suppressed by Lymphotoxin Beta-Receptor Signaling (LTBR) Originating from Splenic and Non-Splenic Tissues
Paper: Growth of Murine Splenic Tissue Is Suppressed by Lymphotoxin β-Receptor Signaling (LTβR) Originating from Splenic and Non-Splenic Tissues. Novica M. Milićević, et al. PLoS One. 2016;11(12):e0166901. PMC5147843, Fig 8
Text mining of the figure suggests these Homo sapiens genes: CXCL11, CXCL6, CXCL13, CXCL1, PPBP, CXCL5, CXCL2, CXCL12, CXCL14, PF4, CXCL9, CXCL3, CXCL8, LTBR, CXCL10

Caption: After LTα1β2 expressed by activated B and T cell binds to LTβR, stromal cells up-regulate the secretion of chemokines (e.g. CCL19, CCL21, CXCL13) and the expression of adhesion molecules (e.g. ICAM-1, VCAM-1, MAdCAM-1). This further attracts LTα1β2 expressing cells and establishes a positive feed-back loop that is essential for the development and maintenance of secondary lymphoid organs (left side, green). The present study now indicates that ligation of the LTβR also leads to production of growth inhibitory factor(s) which upon binding to unknown receptors expressed by not yet characterized cells might counteract the positive feed-back loop. Interference with stromal cell turnover and/or angiogenesis might be possible targets (right side, red). When reaching a threshold level, LTβR dependent supportive and suppressive activities are in balance and secondary lymphoid organs homeostasis is achieved.
